phospholipid biosynthesis

Organism: Saccharomyces cerevisiae S288C
Source: YeastPathways SGD 22.5

Identifier: PHOSLIPSYN2-PWY-1
Synonyms: phosphoglyceride biosynthesis
Pathway class: Phospholipid Biosynthesis
Part of: superpathway of phospholipid biosynthesis; superpathway of phosphatidic acid and phospholipid biosynthesis
Sub-pathways: phosphatidylethanolamine biosynthesis I
Linked pathways: a CDP-diacylglycerol -> CDP-diacylglycerol biosynthesis; a phosphatidylethanolamine -> phospholipid biosynthesis II (Kennedy pathway); a phosphatidylcholine -> phosphatidylcholine biosynthesis I; L-serine -> superpathway of serine and glycine biosynthesis
References: PMID 16807089

Reaction steps:
[phosphatidylethanolamine biosynthesis I]
1. a CDP-diacylglycerol + L-serine => CMP + a phosphatidylserine + H+ (EC 2.7.8.8; PHOSPHASERSYN-RXN)
   enzyme: phosphatidylserine synthase, encoded by CHO1 (YER026C)
2. a phosphatidylserine + H+ => a phosphatidylethanolamine + CO2 (EC 4.1.1.65; PHOSPHASERDECARB-RXN)
   enzyme: phosphatidylserine decarboxylase, encoded by PSD1 (YNL169C), PSD2 (YGR170W)
3. a CDP-diacylglycerol + sn-glycerol 3-phosphate => CMP + a phosphatidylglycerophosphate + H+ (EC 2.7.8.5; PHOSPHAGLYPSYN-RXN)
   enzyme: CDP-diacylglycerol--glycerol-3-phosphate 3-phosphatidyltransferase, encoded by PGS1 (YCL004W)
   follows step 1
4. a phosphatidylglycerophosphate + H2O => a phosphatidylglycerol + phosphate (EC 3.1.3.27; PGPPHOSPHA-RXN)
   enzyme: phosphatidylglycerophosphatase, encoded by GEP4 (YHR100C)
5. 2 phosphatidylglycerol => a cardiolipin + glycerol (EC 2.7.8.41; CARDIOLIPSYN-RXN)
   enzyme: cardiolipin synthase, encoded by CRD1 (YDL142C)
6. S-adenosyl-L-methionine + a phosphatidylethanolamine => a phosphatidyl-N-methylethanolamine + S-adenosyl-L-homocysteine + H+ (EC 2.1.1.17; 2.1.1.17-RXN)
   enzyme: phosphatidylethanolamine N-methyltransferase, encoded by CHO2 (YGR157W); inhibited by cholate, S-adenosyl-L-homocysteine, p-chloromercuriphenylsulfonate, Triton X-100, Hg2+, octyl β-D-glucopyranoside; Km S-adenosyl-L-methionine 110 µM, a phosphatidylethanolamine 57 µM; evidence: experimental, PMID 2684666, 3066687, 15258140, 2445736, 2198947. Note: Enzyme activity was assayed in microsomal preparations of an OPI3 null mutant. S-adenosyl-L-homocysteine was a competitive inhibitor with respect to S-adenosyl-L-methionine and a noncompetitive inhibitor with respect to phospholipid substrate [PMID 2198947].
   follows step 2
7. S-adenosyl-L-methionine + a phosphatidyl-N-methylethanolamine => a phosphatidyl-N-dimethylethanolamine + H+ + S-adenosyl-L-homocysteine (EC 2.1.1.71; 2.1.1.71-RXN)
   enzyme: phosphatidyl-N-methylethanolamine N-methyltransferase, encoded by OPI3 (YJR073C); cofactors: Ca2+, Mg2+; inhibited by Triton X-100, Hg2+, S-adenosyl-L-homocysteine, octyl β-D-glucopyranoside, cholate, p-chloromercuriphenylsulfonate; Km S-adenosyl-L-methionine 54 µM, a phosphatidyl-N-methylethanolamine 380 µM; evidence: experimental, PMID 2670666, 2684666, 15258140, 2445736, 2198947. Note: Enzyme activity was assayed in microsomal preparations of a CHO2 null mutant. Mn2+ or Co2+ did not serve as cofactors. S-adenosyl-L-homocysteine was a competitive inhibitor with respect to S-adenosyl-L-methionine and a noncompetitive inhibitor with respect to phospholipid substrate [PMID 2198947].
8. reaction without a stored equation (RXN3O-349)

Genes (8): CHO1, PSD1, PSD2, PGS1, GEP4, CRD1, CHO2, OPI3
